Text mining of the figure suggests these Homo sapiens genes: PIK3R3, ATF1, CREB3L4, PIK3CD, PIK3CG, CREM, PIK3CB, PIK3R6, ATF2, CREB3L2, CREB3, CREB3L3, PIK3R4, CREB3L1, CREB5, PIK3CA, CREB1, PIK3R5

Caption: Model representing the signaling pathway of TRG-induced cellular effects in HCC cells . Incubation of the HCC cells with TRG in serum-containing media leads to a decrease in the expression of cyclin D1 resulting in cell growth arrest. TRG-induced reduction of cyclin D1 was shown to involve inhibition of CREB pathway in our earlier studies []. However, incubation with TRG under these conditions shows no apoptosis and leads to an increase in AktSer473 and FoxO1Thr24/3aThr32 phosphorylation involving PI3K and Pak pathways, which might lead to tumor progression. Inhibition of PI3K pathway but not Pak or Akt pathways sensitizes cells towards apoptosis. In addition, incubation with TRG in serum-deficient media antagonizes AktSer473 phosphorylation and leads to potent apoptosis.
Paper: Peroxisome proliferator-activated receptor gamma ligand-mediated apoptosis of hepatocellular carcinoma cells depends upon modulation of PI3Kinase pathway independent of Akt. Prajna Mishra, et al. J Mol Signal. 2010;5:20-20. PMC3009957, F9
Pathway figure: Model representing the signaling pathway of TRG-induced cellular effects in HCC cells
